malate dehydrogenase (Malate dehydrogenase, mdh, UniProt P61889)

Organism: Escherichia coli K-12
EC: 1.1.1.37
Copies in the complex: 2

Function
Involved in oxidoreductase activity, acting on the CH-OH group of donors, NAD or NADP as acceptor. Catalyzes the reversible oxidation of malate to oxaloacetate.

Reactions catalysed
L-Malic acid + NAD => Oxalacetic acid + NADH + Hydrogen Ion